Pathway: L-methionine biosynthesis via de novo pathway
Organism: Pseudomonas putida (strain W619)

Class: Amino-acid biosynthesis

Sub-pathway: L-methionine from L-homocysteine (MetE route)
Step 1 of 1: 5-methyltetrahydropteroyltriglutamate--homocysteine methyltransferase, gene metE (PputW619_0802), UniProt B1J2V4, EC 2.1.1.14
  5-methyltetrahydropteroyltri-L-glutamate + L-homocysteine = tetrahydropteroyltri-L-glutamate + L-methionine [RHEA:21196]
  Cofactors: Zn(2+)
  Function: Catalyzes the transfer of a methyl group from 5-methyltetrahydrofolate to homocysteine resulting in methionine formation.
  Evidence for the pathway: by sequence model

Sub-pathway: O-succinyl-L-homoserine from L-homoserine
Step 1 of 1: Homoserine O-succinyltransferase, gene metXS (PputW619_0368), UniProt B1J2H5, EC 2.3.1.46
  L-homoserine + succinyl-CoA = O-succinyl-L-homoserine + CoA [RHEA:22008]
  Location: Cytoplasm
  Evidence for the pathway: by sequence model
